Functional roles, each with the reactions it catalyses.

Copper-translocating P-type ATPase (EC 3.6.3.4)
  rxn05528: H2O [inside] + ATP [inside] + Cu2+ [inside] => ADP [inside] + Phosphate [inside] + Cu2+ [outside] + H+ [inside]
  rxn10481: H2O [inside] + ATP [inside] + Cu2+ [outside] => ADP [inside] + Phosphate [inside] + Cu2+ [inside] + H+ [inside]

Name of this SEED subsystem: Copper homeostasis
Class: Virulence > Resistance to antibiotics and toxic compounds